O-antigen biosynthesis

Organism: multiple species (generic pathway)
Source: PANTHER Pathway P02757

Lipopolysaccaride is a three domain structure that is a major component of the bacterial outer membrane. One of the domains is O antigen. O-antigen is a polymer of four derivatized sugars: glucose, N-acetylglucosamine, galactose and rhamnose.
Website=www.biocyc.org/Ecoli/Pathways/
Reference: Voet and Voet (textbook) Biochemistry

Steps (the source gives no order; links and order are inferred where one step's product is used by another):

(1) State transition
Equation: D-glucose-1-phosphate + TTP -> dTDP-D-glucose + PPi
Catalysed by: dTDP-glucose pyrophosphorylase
Where:
  dTDP-glucose pyrophosphorylase: family of Bacillus subtilis subsp. subtilis str. 168 rmlA; Bacteroides thetaiotaomicron VPI-5482 BT_0463, BT_2017; Deinococcus radiodurans R1 = ATCC 13939 = DSM 20539 DR_A0042, DR_A0031; Escherichia coli K-12 rfbA, rffH; Gloeobacter violaceus PCC 7421 gll1783; Leptospira interrogans serovar Lai str. 56601 rfbA; Methanosarcina acetivorans C2A rbfA; Thermotoga maritima MSB8 TM_0862
Followed by: step 2

(2) State transition
Equation: dTDP-D-glucose -> dTDP-4-dehydro-6-deoxy-D-glucose + H2O
Catalysed by: dTDP-glucose 4,6-dehydratase
Where:
  dTDP-glucose 4,6-dehydratase: family of Homo sapiens TGDS; Arabidopsis thaliana RHM1, RHM3, RHM2; Bacillus subtilis subsp. subtilis str. 168 rfbB; Bacteroides thetaiotaomicron VPI-5482 BT_0466, BT_2016; Caenorhabditis briggsae A0AAE9F9A8, A0AAE9DGS0; Caenorhabditis elegans rml-4, bus-5; Deinococcus radiodurans R1 = ATCC 13939 = DSM 20539 DR_0711, DR_A0041; Gloeobacter violaceus PCC 7421 rfbB; Leptospira interrogans serovar Lai str. 56601 wcaG, rfbB; Macaca mulatta TGDS; Methanosarcina acetivorans C2A rfbB, MA_2186, MA_4460; Monodelphis domestica TGDS; Mus musculus Tgds; Ornithorhynchus anatinus TGDS; Pan troglodytes TGDS; Rhodopirellula baltica SH 1 rfbB; Schizosaccharomyces pombe 972h- tgd1; Streptomyces coelicolor A3(2) SCO0749
Followed by: step 3

(3) State transition
Equation: dTDP-4-dehydro-6-deoxy-D-glucose -> dTDP-4-dehydro-6-deoxy-mannose
Catalysed by: dTDP-4-dehydrorhamnose 3,5-epimerase
Followed by: step 4

(4) State transition
Equation: NADPH + dTDP-4-dehydro-6-deoxy-mannose -> NADP + dTDP-L-rhamnose
Catalysed by: dTDP-4-dehydrorhamnose reductase

(5) State transition
Equation: fructose-6-phosphate + glutamine -> glutamate + D-glucosamine-6-phosphate
Catalysed by: Fructose-6-phosphate aminotransferase
Where:
  Fructose-6-phosphate aminotransferase: family of Homo sapiens GFPT1, GFPT2; Aquifex aeolicus VF5 glmS; Arabidopsis thaliana GFAT1; Bacillus subtilis subsp. subtilis str. 168 glmS; Caenorhabditis briggsae A0AAE9E8Y1; Caenorhabditis elegans gfat-2, gfat-1; Candida albicans SC5314 GFA1; Canis lupus familiaris GFPT2; Chlamydia trachomatis D/UW-3/CX glmS; Deinococcus radiodurans R1 = ATCC 13939 = DSM 20539 glmS, DR_A0154; Drosophila melanogaster Gfat2, Gfat1; Fusobacterium nucleatum subsp. nucleatum ATCC 25586 glmS; Gallus gallus GFPT1; Halobacterium salinarum NRC-1 glmS; Macaca mulatta GFPT2; Methanocaldococcus jannaschii DSM 2661 glmS; Methanosarcina acetivorans C2A glmS; Monodelphis domestica GFPT1, GFPT2; Mus musculus Gfpt2, Gfpt1; Mycobacterium tuberculosis H37Rv glmS; Ornithorhynchus anatinus GFPT2; Pan troglodytes GFPT2, GFPT1; Pseudomonas aeruginosa PAO1 glmS, PA3759; Pyrobaculum aerophilum str. IM2 glmS; Rattus norvegicus Gfpt2, Gfpt1; Saccharolobus solfataricus P2 glmS-2, glmS-1; Saccharomyces cerevisiae S288C YMR085W, GFA1; Schizosaccharomyces pombe 972h- SPBC12C2.11; Streptomyces coelicolor A3(2) glmS; Synechocystis sp. PCC 6803 substr. Kazusa glmS; Thermotoga maritima MSB8 glmS, TM_0813; Xenopus tropicalis gfpt1
Followed by: step 6

(6) State transition
Equation: D-glucosamine-6-phosphate -> glucosamine-1-phosphate
Catalysed by: Phosphoglucosamine mutase
Where:
  Phosphoglucosamine mutase: family of Fusobacterium nucleatum subsp. nucleatum ATCC 25586 glmM
Followed by: step 7

(7) State transition
Equation: Acetyl-CoA + glucosamine-1-phosphate -> CoA + N-acetylglucosamine-1-phosphate
Catalysed by: Glucosamine-1-phosphate acetyltransferase
Where:
  Glucosamine-1-phosphate acetyltransferase: family of Aquifex aeolicus VF5 glmU; Bacillus subtilis subsp. subtilis str. 168 glmU; Deinococcus radiodurans R1 = ATCC 13939 = DSM 20539 glmU; Fusobacterium nucleatum subsp. nucleatum ATCC 25586 glmU; Pseudomonas aeruginosa PAO1 glmU; Synechocystis sp. PCC 6803 substr. Kazusa glmU; Thermotoga maritima MSB8 glmU
Followed by: step 8

(8) State transition
Equation: UTP + N-acetylglucosamine-1-phosphate -> UDP-N-acetyl-D-glucosamine + PPi
Catalysed by: N-acetylglucosamine-1-phosphate uridyltransferase
Where:
  N-acetylglucosamine-1-phosphate uridyltransferase: family of Aquifex aeolicus VF5 glmU; Bacillus subtilis subsp. subtilis str. 168 glmU; Deinococcus radiodurans R1 = ATCC 13939 = DSM 20539 glmU; Fusobacterium nucleatum subsp. nucleatum ATCC 25586 glmU; Gloeobacter violaceus PCC 7421 glmU; Leptospira interrogans serovar Lai str. 56601 glmU; Rhodopirellula baltica SH 1 glmU; Streptomyces coelicolor A3(2) glmU; Thermotoga maritima MSB8 glmU

(9) State transition
Equation: UDP-galactose -> UDP-D-galacto-1,4-furanose
Catalysed by: UDP-galacto-pyranose mutase
Where:
  UDP-galacto-pyranose mutase: family of Deinococcus radiodurans R1 = ATCC 13939 = DSM 20539 DR_A0367; Escherichia coli K-12 glf

Participating genes (3): GFPT1, GFPT2, TGDS